A compound

Properties:
  Formula: C7H8O2
  Exact mass: 124.0524
  Mol weight: 124.14

Reactions:
  this compound + NADP+ <=> 3-Hydroxybenzaldehyde + NADPH + H+ (R04136, EC 1.1.1.97)
  3-Cresol + Oxygen + NADH + H+ <=> this compound + NAD+ + H2O (R07665, EC 1.14.13.-)

Pathways:
  Toluene degradation (map00623)
  Microbial metabolism in diverse environments (map01120)
  Degradation of aromatic compounds (map01220)

This compound is 3-Hydroxybenzyl alcohol.
KEGG compound C03351
Also called: 3-Hydroxybenzenemethanol

Cross-references:
  CAS: 620-24-6
  PubChem: 6192
  ChEBI: 17069
  KNApSAcK: C00000776
  PDB-CCD: 3HY[PDBj]
  NIKKAJI: J1.672A
